Pathway figure: Mechanism of action of pharmacologic therapies
Paper: Pituitary-Directed Therapies for Cushing’s Disease. Fabienne Langlois, et al. Front Endocrinol (Lausanne). 2018;9:164. PMC5938400, F1
Possible Homo sapiens genes, matched automatically to the figure's text: USP8, EGFR, MAFK

Caption: Mechanism of action of pharmacologic therapies. Various mechanisms of action of medications acting at the corticotroph tumor are represented. Each agent involves a different cascade of action resulting in both inhibition of pro-opiomelanocortin (POMC) and adrenocorticotropic hormone (ACTH) synthesis and secretion, and tumoral cell proliferation. Pasireotide is a ligand for somatostatin receptor (SSTR) 1, 2, 3, and 5, activating a G-protein-coupled receptor. Signaling pathways include PTPase and downstream mitogen-activated protein kinase (MAPK) and extracellular signal-regulated kinase 1/2 (ERK 1/2) inhibiting tumorigenesis; and also closure of the potassium (K+) voltage channel and activation of the phospholipase C (PLC) and inositol triphosphate (IP3) pathway inducing calcium (Ca2+) influx that will decrease cyclic AMP (cAMP) formation and ACTH secretion. Cabergoline is a dopamine receptor (DR) agonist, binding to a G-protein-coupled receptor activating adenylate cyclase, MAPK and K+ efflux. Retinoic acid binds to its nuclear receptor [retinoic acid receptor (RAR)] to induce its inhibitory effect. Silibinin induces conformation changes at the glucocorticoid receptor (GR) level by inhibiting heat shock protein 90 (HSP90); net effect is an increase sensitivity to circulating corticosteroids restoring glucocorticoid negative feedback inhibition. Upon ligand binding, epidermal growth factor receptor (EGFR) induces tyrosine kinase activity with downstream MAPK, phosphatidylinositol-3-kinase (PI3K) and PLC signaling pathways. Ubiquitination of the internalized receptor targets the EGFR to be degraded in the lysosome. In ubiquitin-specific protease 8 (USP8)-mutated tumors, the USP8 mutation increases de-ubiquitination thus decreasing EGFR degradation. More EGFR are found at the membrane increasing its stimulatory effect, partly mediated by ERK 1/2 pathway. Gefitinib effectively blocks EGFR to decrease its activity.
